Curated chemical-gene interactions, Comparative Toxicogenomics Database
Organism: Rattus norvegicus

Interactions in context:
- the compound inhibits the reaction [[Oxygen deficiency co-treated with Glucose deficiency] results in increased expression of ACSL4 protein] (PMID 36806343)
- the compound inhibits the reaction [[Oxygen deficiency co-treated with Glucose deficiency] results in increased phosphorylation of DNM1L protein] (PMID 36806343)
- the compound inhibits the reaction [[Oxygen deficiency co-treated with Glucose deficiency] results in decreased expression of GPX4 mRNA] (PMID 36806343)
- the compound inhibits the reaction [[Oxygen deficiency co-treated with Glucose deficiency] results in decreased expression of GPX4 protein] (PMID 36806343)
- the compound inhibits the reaction [[Oxygen deficiency co-treated with Glucose deficiency] results in decreased expression of MFN2 protein] (PMID 36806343)
- the compound inhibits the reaction [[Oxygen deficiency co-treated with Glucose deficiency] results in decreased expression of NRF1 protein] (PMID 36806343)
- the compound inhibits the reaction [[Oxygen deficiency co-treated with Glucose deficiency] results in increased cleavage of OPA1 protein] (PMID 36806343)
- the compound inhibits the reaction [[Oxygen deficiency co-treated with Glucose deficiency] results in decreased expression of PPARGC1A protein] (PMID 36806343)
- the compound inhibits the reaction [[Oxygen deficiency co-treated with Glucose deficiency] results in increased expression of PTGS2 mRNA] (PMID 36806343)
- the compound inhibits the reaction [[Oxygen deficiency co-treated with Glucose deficiency] results in decreased expression of SLC7A11 mRNA] (PMID 36806343)
- the compound inhibits the reaction [[Oxygen deficiency co-treated with Glucose deficiency] results in decreased expression of SLC7A11 protein] (PMID 36806343)
- the compound inhibits the reaction [[Oxygen deficiency co-treated with Glucose deficiency] results in decreased expression of TFAM protein] (PMID 36806343)
- the compound inhibits the reaction [Dimethylnitrosamine results in increased expression of TIMP1 mRNA] (PMID 17432682)

Effects on cell and tissue processes:
- the compound inhibits the reaction [[Oxygen deficiency co-treated with Glucose deficiency] results in decreased cellular metabolic process], in Heart, Myoblasts, Cell Line (PMID 36806343)
- the compound inhibits the reaction [[Oxygen deficiency co-treated with Glucose deficiency] results in increased lactate dehydrogenase activity], in Heart, Myoblasts, Cell Line (PMID 36806343)
- the compound inhibits the reaction [[Oxygen deficiency co-treated with Glucose deficiency] results in decreased mitochondrial DNA replication], in Heart, Myoblasts, Cell Line, Mitochondria (PMID 36806343)

Compound: qishen yiqi (MeSH C528580)
